Hydrocarbons, Halogenated
organism not stated, Comparative Toxicogenomics Database, MeSH D006846

Effects on cell and tissue processes:
- Hydrocarbons, Halogenated results in increased DNA metabolic process (PMID 25588181)
- [Hydrocarbons, Halogenated results in increased DNA metabolic process] which results in increased chemical synthesis of 8-Hydroxy-2'-Deoxyguanosine (PMID 25588181)
- Hydrocarbons, Halogenated affects DNA methylation (PMID 25588181)
- Hydrocarbons, Halogenated results in decreased positive regulation of DNA repair (PMID 25588181)
- Hydrocarbons, Halogenated results in increased positive regulation of reactive oxygen species biosynthetic process (PMID 25588181)
